Organism: Xylella fastidiosa (strain 9a5c)

Sub-pathway: precorrin-2 from uroporphyrinogen III
Step 1 of 1: Siroheme synthase, gene cysG (XF_0832), UniProt Q9PF46, EC 2.1.1.107, 1.3.1.76, 4.99.1.4
  uroporphyrinogen III + 2 S-adenosyl-L-methionine = precorrin-2 + 2 S-adenosyl-L-homocysteine + H(+) [RHEA:32459]
  precorrin-2 + NAD(+) = sirohydrochlorin + NADH + 2 H(+) [RHEA:15613]
  siroheme + 2 H(+) = sirohydrochlorin + Fe(2+) [RHEA:24360]
  Function: Multifunctional enzyme that catalyzes the SAM-dependent methylations of uroporphyrinogen III at position C-2 and C-7 to form precorrin-2 via precorrin-1. Then it catalyzes the NAD-dependent ring dehydrogenation of precorrin-2 to yield sirohydrochlorin. Finally, it catalyzes the ferrochelation of sirohydrochlorin to yield siroheme.
  Evidence for the pathway: by sequence model

Sub-pathway: sirohydrochlorin from precorrin-2
Step 1 of 1: Siroheme synthase, gene cysG (XF_0832), UniProt Q9PF46, EC 2.1.1.107, 1.3.1.76, 4.99.1.4
  uroporphyrinogen III + 2 S-adenosyl-L-methionine = precorrin-2 + 2 S-adenosyl-L-homocysteine + H(+) [RHEA:32459]
  precorrin-2 + NAD(+) = sirohydrochlorin + NADH + 2 H(+) [RHEA:15613]
  siroheme + 2 H(+) = sirohydrochlorin + Fe(2+) [RHEA:24360]
  Evidence for the pathway: by sequence model

Pathway: adenosylcobalamin biosynthesis (cofactor biosynthesis) in Xylella fastidiosa (strain 9a5c).
